Adrenocorticotropic hormone receptor
Homo sapiens, CORUM

The melanocortin 2 receptor (MC2R) accessory protein (MRAP) is a small single-transmembrane domain protein that plays a pivotal role in the function of the MC2R. The pituitary hormone, ACTH, acts via this receptor complex to stimulate adrenal steroidogenesis. MC2R is constitutively homodimerized in cells (PMID: 21177829).

Synonyms: MC2R homodimer
Functions: steroid biosynthetic process; G protein-coupled receptor signaling pathway
Drugs: Cosyntropin also referred to as tetracosactide, is a synthetic analog composed of the first 24 amino acids of the full-length ACTH. Both the natural and synthetic variants stimulate all subtypes of the melanocortin receptors resulting in stimulation of the adrenal cortex to secrete glucocorticoids (PMID: 32670020). A key component of the stress response is the pituitary secretion of the adrenocorticotropic hormone (ACTH, corticotropin), which binds to the melanocortin 2 receptor (MC2R) in the adrenal glands and activates cortisol biosynthesis (PMID: 36290123).
Cell line: HEK293 cells
Purification: bioluminescence resonance energy transfer; coimmunoprecipitation
Reference: PMID 21177829

Subunits (1):
- MC2R (melanocortin 2 receptor): Adrenocorticotropic hormone receptor; 2 copies
